CALHM2 (Homo sapiens): relations recorded in Comparative Toxicogenomics Database

CALHM2 is affected by 17beta-estradiol [PMID 31614463]; 5-azacytidine [PMID 36336710]; Arsenic [PMID 25304211]; N(alpha)-methyl-L-tryptophan [PMID 31054353]; S-(1,2-dichlorovinyl)-L-cysteine [PMID 35811015]; Selenium [PMID 19244175]; acrylamide [PMID 32763439]; aflatoxin B1 [PMID 21641981]; all-trans-retinoic acid [PMID 23830798]; aristolochic acid A [PMID 33212167]; benzo[a]pyrene [PMID 17879257, 27901495]; bisphenol A [PMID 29275510, 32156529]; cisplatin [PMID 27392435, 27594783, 36336710]; doxorubicin [PMID 29803840]; formaldehyde [PMID 27664576]; lipopolysaccharide [PMID 35811015]; nickel atom [PMID 23195993]; ozone [PMID 35430440]; pinostrobin [PMID 37777166]; sodium arsenite [PMID 17879257]; temozolomide [PMID 31758290]; tert-butyl hydroperoxide [PMID 15336504]; valproic acid [PMID 25979313].